Organism: Homo sapiens
Source: OmniPath, functional category of intercellular communication
Parent category: ligand

Members (19):
WNT1, WNT10A, WNT10B, WNT11, WNT16, WNT2, WNT2B, WNT3, WNT3A, WNT4, WNT5A, WNT5B, WNT6, WNT7A, WNT7B, WNT8A, WNT8B, WNT9A, WNT9B

Category: wnt